Possible Homo sapiens genes, matched automatically to the figure's text: GRB2, FYN, GAB2, LAT2

Caption: FcεRI aggregation by cell surface-bound IgE antibody interaction with a multivalent antigen leads to the phosphorylation of the receptors β- and γ-chain immunoreceptor tyrosine-based activation motifs (ITAMs) by Lyn kinase. Fyn and Syk kinases are then recruited to the receptor and initiate complementary signals that cooperate in MC responses. Fyn and possibly Syk phosphorylate adapters like Gab2 that are essential for PI3K activation. Syk also phosphorylates the adapters LAT1 and LAT2 in several tyrosine residues. LAT1 organizes a complex that binds phospholipase C-γ (PLC-γ), SLP-76, and son-of-sevenless (SOS) via adapters such as Gads, Grb2, and Shc. Activation of PLC-γ in this complex causes the 2+ hydrolysis of PI(, )P2 into IP3 and DAG, increasing intracellular Ca concentrations and activating PKC. In addition to LAT1, the adapter LAT2 is also phosphorylated after FcεRI aggregation and organizes a signaling complex by recruiting Grb2 to its several YXN motifs. Grb2 then participates in activating the PI3K pathway through its association with the adapter Gab2. Like LAT1, LAT2 is able to recruit the guanine nucleotide exchange factors Vav1 and SOS, which in turn activate MAPKs such as ERK. LAT2 may also bind PLC-γ indirectly by its association with Grb2. LAT1 is well documented to be involved in Ca2+ mobilization, which is crucial for MC degranulation, NFAT activation, and cytokine production. PKC activation is also essential for MC degranulation, activation of NF-κB, and cytokine production.
Paper: Adapters in the organization of mast cell signaling. Damiana Alvarez-Errico, et al. Immunol Rev. ;232(1):195-217. PMC3018096, Figure 1
Pathway figure: Adapters in the organization of mast cell signaling
